MIBiG BGC0003113: multiformin A, multiformin B, multiformin C, multiformin D and 6 more

Organism: Jackrogersella multiformis CBS 119016 (NCBI taxon 1955268)
Biosynthetic class: PKS, Type I
Locus: GCA_902806575.1. Evidence linking the locus to the compound: Correlation of genomic and metabolomic data [doi:10.1016/j.simyco.2021.100118]; Correlation of genomic and metabolomic data [doi:10.3390/cells12010083]
Annotation: completeness unknown, quality high, entry retired (Invalid locus information GCA_902806575.1).

Compounds
- multiformin A: C24H26O6, 410.0000 Da; class Polycyclic polyketide; moieties azaphilone; SMILES O=C([C@@H](C)CC)[C@@H]1[C@@]2([H])C3=COC([C@@H]4C(C=CC[C@H]4C)=O)=CC3=CC([C@@]2(C)OC1=O)=O; bioactivity: cytotoxic at 3.0 micromolar; structure evidence: NMR [doi:10.3390/cells12010083]
- multiformin B: C24H24O6, 408.0000 Da; class Polycyclic polyketide; moieties azaphilone; SMILES O=C([C@@H](C)CC)C1=C2C3=COC([C@@H]4C(C=CC[C@H]4C)=O)=CC3=CC([C@@]2(C)OC1=O)=O; structure evidence: NMR [doi:10.3390/cells12010083]
- multiformin C: C24H22O6, 406.0000 Da; class Polycyclic polyketide; moieties azaphilone; SMILES O=C([C@@H](C)CC)C1=C2C3=COC(C4=C(O)C=CC=C4C)=CC3=CC([C@@]2(C)OC1=O)=O; structure evidence: NMR [doi:10.3390/cells12010083]
- multiformin D: C24H26O7, 426.0000 Da; class Polycyclic polyketide; SMILES O=C([C@@H](C)CC)C1=C2C3=COC([C@@H]4C(C[C@@H](O)C[C@H]4C)=O)=CC3=CC([C@@]2(C)OC1=O)=O; structure evidence: NMR [doi:10.3390/cells12010083]
- multiformin E: C24H28O7, 428.0000 Da; class Polycyclic polyketide; moieties azaphilone; SMILES O=C([C@@H](C)CC)[C@@H]1[C@@]2([H])C3=COC([C@@H]4C(C[C@@H](O)C[C@H]4C)=O)=CC3=CC([C@@]2(C)OC1=O)=O; structure evidence: NMR [doi:10.3390/cells12010083]
- multiformin F: C24H24O6, 408.0000 Da; class Polycyclic polyketide; moieties azaphilone; SMILES O=C([C@@H](C)CC)[C@@H]1[C@@]2([H])C3=COC(C4=C(O)C=CC=C4C)=CC3=CC([C@@]2(C)OC1=O)=O; bioactivity: cytotoxic at 7.4 micromolar; structure evidence: NMR [doi:10.3390/cells12010083]
- multiformin G: C24H24O7, 424.0000 Da; class Polycyclic polyketide; moieties azaphilone; SMILES O=C([C@@H](C)CC)C1=C2C3=COC(C4=C(C)C[C@H](O)CC4=O)=CC3=CC([C@@]2(C)OC1=O)=O; structure evidence: NMR [doi:10.3390/cells12010083]
- multiformin H: C24H26O7, 426.0000 Da; class Polycyclic polyketide; moieties azaphilone; SMILES O=C([C@@H](C)CC)[C@@H]1[C@@]2([H])C3=COC(C4=C(C)C[C@H](O)CC4=O)=CC3=CC([C@@]2(C)OC1=O)=O; structure evidence: NMR [doi:10.3390/cells12010083]
- multiformin I: C23H30O6, 402.0000 Da; class Polycyclic polyketide; moieties azaphilone; SMILES O[C@]1(C)C(C=C2C=C([C@@H]3C(C[C@@H](O)C[C@H]3C)=O)OC=C2[C@]1([H])CC([C@@H](C)CC)=O)=O; structure evidence: NMR [doi:10.3390/cells12010083]
- multiformin J: C23H26O5, 382.0000 Da; class Polycyclic polyketide; moieties azaphilone; SMILES O[C@]1(C)C(C=C2C=C(C3=C(O)C=CC=C3C)OC=C2[C@]1([H])CC([C@@H](C)CC)=O)=O; structure evidence: NMR [doi:10.3390/cells12010083]

References: doi:10.1016/j.simyco.2021.100118, doi:10.3390/cells12010083